Pyridoxine 5'-phosphate biosynthesis in Salmonella gallinarum (strain 287/91 / NCTC 13346)

Class: Cofactor biosynthesis

Sub-pathway: pyridoxine 5'-phosphate from D-erythrose 4-phosphate
Step 1 of 5: D-erythrose-4-phosphate dehydrogenase, gene epd (SG2965), UniProt B5RE31, EC 1.2.1.72
  D-erythrose 4-phosphate + NAD(+) + H2O = 4-phospho-D-erythronate + NADH + 2 H(+) [RHEA:12056]
  Location: Cytoplasm
  Function: Catalyzes the NAD-dependent conversion of D-erythrose 4-phosphate to 4-phosphoerythronate.
  Evidence for the pathway: by sequence model
Step 2 of 5: Erythronate-4-phosphate dehydrogenase, gene pdxB (SG2400), UniProt B5RCJ5, EC 1.1.1.290
  4-phospho-D-erythronate + NAD(+) = (R)-3-hydroxy-2-oxo-4-phosphooxybutanoate + NADH + H(+) [RHEA:18829]
  Location: Cytoplasm
  Function: Catalyzes the oxidation of erythronate-4-phosphate to 3-hydroxy-2-oxo-4-phosphonooxybutanoate.
  Evidence for the pathway: by sequence model
Step 3 of 5: Phosphoserine aminotransferase, gene serC (SG0919), UniProt B5R8J4, EC 2.6.1.52
  O-phospho-L-serine + 2-oxoglutarate = 3-phosphooxypyruvate + L-glutamate [RHEA:14329]
  4-(phosphooxy)-L-threonine + 2-oxoglutarate = (R)-3-hydroxy-2-oxo-4-phosphooxybutanoate + L-glutamate [RHEA:16573]
  Cofactors: pyridoxal 5'-phosphate
  Location: Cytoplasm
  Evidence for the pathway: by sequence model
